cis -genanyl-CoA degradation (PWY-6672)

Organism: Pseudomonas aeruginosa PAO1
Source: PAMDB

Reactions of these enzymes among the pathway's metabolites
1. acetate + ATP + coenzyme A => acetyl-CoA + AMP + diphosphate; enzyme: acetyl-coenzyme A synthetase acetate-CoA ligase (acsB), probable acetyl-coa synthetase (PA3568)

Proteins
geranyl-CoA carboxylase, alpha-subunit (biotin-containing) gamma-carboxygeranyl-CoA hydratase (atuF, PA2891); geranyl-CoA carboxylase, beta-subunit geranyl-coenzymeA-carboxylase subunit, AtuC (atuC, PA2888); putative isohexenylglutaconyl-CoA hydratase gamma-carboxygeranyl-CoA hydratase (atuE, PA2890); acetyl-coenzyme A synthetase acetate-CoA ligase (acsB, PA4733); Acetyl-coenzyme A synthetase (acs, PA0887); probable acetyl-coa synthetase (PA3568)

Metabolites
diphosphate; AMP; 3-methylcrotonyl-CoA; 5-methyl-3-oxo-4-hexenoyl-CoA; 3-hydroxy-5-methylhex-4-enoyl-CoA; (2E)-5-methylhexa-2,4-dienoyl-CoA; coenzyme+A; 5-methylhex-4-enoyl-CoA; acetyl-CoA; 7-methyl-3-oxooct-6-enoyl-CoA; acetate; 3-hydroxy-3-(4-methylpent-3-en-1-yl)glutaryl-CoA; H2O; ATP; hydrogen+carbonate; cis-geranyl-CoA; 3-(4-methylpent-3-en-1-yl)-pent-2-enedioyl-CoA; phosphate; ADP; H+